Organism: Homo sapiens

Regulation collected from pathway and interaction resources:
- Binding partners, no direction known: DOLK [HINT, IntAct; PMID 33961781, 32296183]

Intercellular roles and location: intracellular, ion channel, peripheral, plasma membrane, receptor, transmembrane, transporter

Target: KCNA6
Identifier: P17658
Protein name: Potassium voltage-gated channel subfamily A member 6